# YidC/Oxa1 family membrane protein insertase
KEGG ortholog K03217
Symbol: yidC, spoIIIJ, OXA1, ccfA

## Pathways
- Quorum sensing (map02024)
- Protein export (map03060)
- Bacterial secretion system (map03070)

## Functional classification
- KEGG Orthology (KO) > Brite Hierarchies > Protein families: genetic information processing > Mitochondrial biogenesis
- KEGG Orthology (KO) > Brite Hierarchies > Protein families: signaling and cellular processes > Secretion system
- Mitochondrial biogenesis > Mitochondrial quality control factors > Mitochondrial respiratory chain complex assembly factors > Complex-IV assembly factors
- Secretion system > Sec (secretion) system > Prokaryotic Sec-SRP core components

## Genes in model organisms
- Homo sapiens (human): OXA1L
- Mus musculus (house mouse): Oxa1l
- Drosophila melanogaster (fruit fly): OXA1L
- Caenorhabditis elegans (nematode): oxa-1
- Saccharomyces cerevisiae (budding yeast): OXA1
- Arabidopsis thaliana (thale cress): ALB4, ALB3, OXA1L, OXA1
- Escherichia coli K-12 MG1655: yidC
- Bacillus subtilis subsp. subtilis 168: yqjG, spoIIIJ
- Rattus norvegicus (rat): Oxa1l
- Danio rerio (zebrafish): oxa1l
- Schizosaccharomyces pombe (fission yeast): oxa102, oxa101
- Oryza sativa japonica (Japanese rice): 4324524, 4331399, 4334759, 4349143
- Mycobacterium tuberculosis H37Rv: Rv3921c
- Pseudomonas aeruginosa PAO1: PA5568
- Synechocystis sp. PCC 6803: slr1471

## Cross-references
- COG: COG0706
- TC: 2.A.9

## References
- Froderberg L et al. Targeting and translocation of two lipoproteins in Escherichia coli via the SRP/Sec/YidC pathway. J Biol Chem 279:31026-32 (2004) doi:10.1074/jbc.M403229200
- Flower AM. The SecY translocation complex: convergence of genetics and structure. Trends Microbiol 15:203-10 (2007) doi:10.1016/j.tim.2007.03.001
